Pathway figure: Antitumour mechanisms of statins
Paper: Correlation between dyslipidaemia and gastric cancer: pathogenesis to prevention and treatment strategies. Tao Wu, et al. Lipids Health Dis. 2025;24(NA). PMC12144744, F4
Text mining of the figure suggests these Homo sapiens genes: TBK1, IRF3, IL33, RHO, HMGCR, KLHL27, CTNNB1, GC

Caption: Antitumour mechanisms of statins. The left side of the figure mainly shows the mechanism related to the ability of statins to increase LDL clearance by inhibiting HMGCR via inhibition of the mevalonate pathway, thereby reducing the proliferation, migration and metastasis of gastric cancer cells and promoting apoptosis. The right side shows that statins inhibit the TBK1–IRF3–IL-33 signalling pathway and the β-catenin and YAP signalling pathways and reduce the activity of GGPP and RhoA, thereby reducing the invasion, migration and spread of gastric cancer cells
